Organism: Homo sapiens
Source: DisGeNet, disease

Members (2):
1. HNF1B, TBX18

Category: MULTICYSTIC RENAL DYSPLASIA, BILATERAL